# KNL1 complex
Type: complex
Organism: Homo sapiens
Identifier: SIGNOR-C363
Members: ZWINT, KNL1

Targets:
- KNL1 complex (complex) is a component of KMN network (complex). PMID 18007590